1,3-dithiolane
Mus musculus, Comparative Toxicogenomics Database, MeSH C012948

Effects on cell and tissue processes:
- 1,3-dithiolane results in increased positive regulation of cytosolic calcium ion concentration, in Enteroendocrine Cells, Cell Line, Tumor (PMID 29347925)
- 1,3-dithiolane results in increased positive regulation of neuronal signal transduction, in Olfactory Pathways, Ganglia, Sensory, Neurons (PMID 29347925)
